Reaction: (2E)-2-hydroxypenta-2,4-dienoate (MNXM1107795) + H(+) (MNXM1) + succinate (MNXM25) = (2E,4Z)-2-hydroxy-6-oxononadienedioate (MNXM731522) + H2O (WATER)
Mass and charge balanced.

The same reaction in each source database:
- KEGG: 2-Hydroxy-2,4-pentadienoate + Succinate <=> 2-Hydroxy-6-oxonona-2,4-diene-1,9-dioate + H2O
- Rhea: (2E,4Z)-2-hydroxy-6-oxononadienedioate + H2O = (2E)-2-hydroxypenta-2,4-dienoate + succinate + H(+)

Names: 2-hydroxy-6-oxonona-2,4-diene-1,9-dioate succinylhydrolase; 2-hydroxy-6-oxonona-2,4-dienedioate hydrolase
EC numbers: 3.7.1.14 (2-hydroxy-6-oxonona-2,4-dienedioate hydrolase)
Source identifiers: KEGG R02603, Rhea 24789
MetaNetX MNXR145216
